Pathway: L-lysine biosynthesis via DAP pathway
Organism: Thermosipho africanus (strain TCF52B)

Class: Amino-acid biosynthesis

Sub-pathway: (S)-tetrahydrodipicolinate from L-aspartate
Step 3 of 4: 4-hydroxy-tetrahydrodipicolinate synthase, gene dapA (THA_172), UniProt B7IF13, EC 4.3.3.7
  L-aspartate 4-semialdehyde + pyruvate = (2S,4S)-4-hydroxy-2,3,4,5-tetrahydrodipicolinate + H2O + H(+) [RHEA:34171]
  Location: Cytoplasm
  Function: Catalyzes the condensation of (S)-aspartate-beta-semialdehyde [(S)-ASA] and pyruvate to 4-hydroxy-tetrahydrodipicolinate (HTPA).
  Evidence for the pathway: by sequence model
Step 4 of 4: 4-hydroxy-tetrahydrodipicolinate reductase, gene dapB (THA_173), UniProt B7IF14, EC 1.17.1.8
  (S)-2,3,4,5-tetrahydrodipicolinate + NAD(+) + H2O = (2S,4S)-4-hydroxy-2,3,4,5-tetrahydrodipicolinate + NADH + H(+) [RHEA:35323]
  (S)-2,3,4,5-tetrahydrodipicolinate + NADP(+) + H2O = (2S,4S)-4-hydroxy-2,3,4,5-tetrahydrodipicolinate + NADPH + H(+) [RHEA:35331]
  Location: Cytoplasm
  Evidence for the pathway: by sequence model

Sub-pathway: LL-2,6-diaminopimelate from (S)-tetrahydrodipicolinate (acetylase route)
Step 1 of 3: 2,3,4,5-tetrahydropyridine-2,6-dicarboxylate N-acetyltransferase, gene dapH (THA_174), UniProt B7IF15, EC 2.3.1.89
  (S)-2,3,4,5-tetrahydrodipicolinate + acetyl-CoA + H2O = L-2-acetamido-6-oxoheptanedioate + CoA [RHEA:13085]
  Function: Catalyzes the transfer of an acetyl group from acetyl-CoA to tetrahydrodipicolinate.
  Evidence for the pathway: by sequence model
